Trpv3 (MGI:MGI:2181407)
GO-CAM causal activity model. Organism: Mus musculus.

Annotated activities:
- Trpv3 acts causally upstream of or within response to temperature stimulus [PMID 15194687]
- Trpv3 has monoatomic cation channel activity [PMID 12016205]
- Trpv3 has monoatomic ion channel activity [PMID 15194687]
Other statements:
- Trpv3 (located in membrane) [PMID 12016205]
- Trpv3 (part of signaling receptor complex) [PMID 23382219]